Organism: Saccharomyces cerevisiae (strain ATCC 204508 / S288c) (Baker's yeast)

Member: Glucosidase 2 subunit alpha, gene ROT2 (YBR229C), UniProt P38138, EC 3.2.1.207
  N(4)-(alpha-D-Glc-(1->3)-alpha-D-Man-(1->2)-alpha-D-Man-(1->2)-alpha-D-Man-(1->3)-[alpha-D-Man-(1->2)-alpha-D-Man-(1->3)-[alpha-D-Man-(1->2)-alpha-D-Man-(1->6)]-alpha-D-Man-(1->6)]-beta-D-Man-(1->4)-beta-D-GlcNAc-(1->4)-beta-D-GlcNAc)-L-asparaginyl-[protein] + H2O = N(4)-(alpha-D-Man-(1->2)-alpha-D-Man-(1->2)-alpha-D-Man-(1->3)-[alpha-D-Man-(1->2)-alpha-D-Man-(1->3)-[alpha-D-Man-(1->2)-alpha-D-Man-(1->6)]-alpha-D-Man-(1->6)]-beta-D-Man-(1->4)-beta-D-GlcNAc-(1->4)-beta-D-GlcNAc)-L-asparaginyl-[protein] (N-glucan mannose isomer 9A1,2,3B1,2,3) + beta-D-glucose [RHEA:56000] PMID:16373354, PMID:8910335
  N(4)-(alpha-D-Glc-(1->3)-alpha-D-Glc-(1->3)-alpha-D-Man-(1->2)-alpha-D-Man-(1->2)-alpha-D-Man-(1->3)-[alpha-D-Man-(1->2)-alpha-D-Man-(1->3)-[alpha-D-Man-(1->2)-alpha-D-Man-(1->6)]-alpha-D-Man-(1->6)]-beta-D-Man-(1->4)-beta-D-GlcNAc-(1->4)-beta-D-GlcNAc)-L-asparaginyl-[protein] + H2O = N(4)-(alpha-D-Glc-(1->3)-alpha-D-Man-(1->2)-alpha-D-Man-(1->2)-alpha-D-Man-(1->3)-[alpha-D-Man-(1->2)-alpha-D-Man-(1->3)-[alpha-D-Man-(1->2)-alpha-D-Man-(1->6)]-alpha-D-Man-(1->6)]-beta-D-Man-(1->4)-beta-D-GlcNAc-(1->4)-beta-D-GlcNAc)-L-asparaginyl-[protein] + beta-D-glucose [RHEA:55996] PMID:16373354, PMID:8910335
  Regulation: Inhibited by glucose, maltose and nigerose, and by the antibiotic deoxynojirimycin.
  Location: Endoplasmic reticulum

Pathway: N-glycan metabolism (glycan metabolism) in Saccharomyces cerevisiae (strain ATCC 204508 / S288c) (Baker's yeast).
